Metabolic pathways for Pi uptake and polyP synthesis in microalgae and yeast
Coming to Terms: The Mechanisms of Overplus and Luxury Phosphorus Uptake for Polyphosphate Storage in Microalgae and Yeast. Maxence Plouviez, et al. Biotechnol Bioeng. 2025 Sep 06;122(12). PMC12599490, F4

Metabolic pathways for Pi uptake and polyP synthesis in microalgae and yeast. Simplified for (A) microalgae (here for C. reinhardtii) and (B) yeast (here for S. cerevisiae). While the responses to changes in Pi availability involve several different genes, the overall responses between yeast and microalgae are similar. Controlled by the PSR1 transcription factor in microalgae or the PHO transcription pathway in yeast, genes encoding phosphatases and Pi transporters are upregulated during Pi depletion. This condition also upregulates the genes encoding for the proteins catalyzing polyP synthesis, the vacuolar transport chaperone complex (VTC). Pi is then used in key metabolic pathways and intracellular Pi homeostasis is regulated via binding of inositol pyrophosphates (InsPP) to the SPX regulatory domain of proteins (e.g., VTC). Refer to (Sanz‐Luque and Grossman 2023) and (Austin and Mayer 2020) for further details in microalgae and yeast, respectively. ADP, adenosine diphosphate; ATP, adenosine triphosphate; ATPase, adenosine triphosphatase; InsPP, inositol pyrophosphates; Pho81/80/85/4/2, PHO pathway, Pi signaling system regulating the gene expression in response to Pi availability; Pho84/89, high‐affinity Pi transporters; Pho87/90, low‐affinity Pi transporters; Pho91, vacuolar phosphate transporter; Pi, inorganic phosphate; PPi, inorganic pyrophosphate; Ppn1, endopolyphosphatase 1; Ppn2, endopolyphosphatase 2; Ppx1, exopolyphosphatase 1; polyP, polyphosphate; PSR1, phosphate starvation response gene 1 (transcription factor); PTA, Pi transporter A; PTB, Pi transporter B; SPX, SYG1, PHO81, and XPR1 domain; Syg1, suppressor of yeast gpa1; V‐ATPase, vacuolar‐type ATPase; VTC, vacuolar transporter chaperone complex
